MNXR178129: CHERTRGM-RXN.c

Reaction: S-adenosyl-L-homocysteine + TRG-GLUME = S-adenosyl-L-methionine + TRG-GLU
Not balanced or not checked.
Compounds:
- S-adenosyl-L-homocysteine (MNXM1102167; chebi:57856), C14H20N6O5S, charge 0, SMILES NC1=NC=NC2=C1N=CN2[C@@H]1O[C@H](CSCC[C@H]([NH3+])C(=O)[O-])[C@@H](O)[C@H]1O
- TRG-GLUME (MNXM683755; seedM:cpd29602)
- S-adenosyl-L-methionine (MNXM1363767; chebi:59789), C15H23N6O5S, charge 1, SMILES C[S+](CC[C@H]([NH3+])C(=O)[O-])C[C@H]1O[C@@H](N2C=NC3=C2N=CN=C3N)[C@H](O)[C@@H]1O
- TRG-GLU (MNXM683754; seedM:cpd29601)
EC numbers: 2.1.1.-

The same reaction in each source database:
- ModelSEED rxn27761 (CHERTRGM-RXN.c): S-Adenosyl-L-methionine + TRG-GLU = S-Adenosyl-homocysteine + TRG-GLUME
